A biochemical reaction

## Equation
5-Methyl-3-oxo-4-hexenoyl-CoA + CoA <=> 3-Methylcrotonyl-CoA + Acetyl-CoA

## Compounds
CoA (C00010, C21H36N7O16P3S)
Acetyl-CoA (C00024, C23H38N7O17P3S)
3-Methylcrotonyl-CoA (C03069, C26H42N7O17P3S)
5-Methyl-3-oxo-4-hexenoyl-CoA (C16471, C28H44N7O18P3S)

## Substrate-product pairs
CoA / 3-Methylcrotonyl-CoA (RC00004)
Acetyl-CoA / 5-Methyl-3-oxo-4-hexenoyl-CoA (RC00326)
3-Methylcrotonyl-CoA / 5-Methyl-3-oxo-4-hexenoyl-CoA (RC02955)

## Pathways
Pinene, camphor and geraniol degradation (map00907)
Microbial metabolism in diverse environments (map01120)

This reaction is 3-methylcrotonyl-CoA:acetyl-CoA C-acyltransferase.
KEGG reaction R08095

## Enzymes
acetyl-CoA C-acyltransferase (EC 2.3.1.16)

## Orthologs
acetyl-CoA acyltransferase (fadA, fadI, K00632): E. coli fadI, fadA
